iRM23NL: Genome-scale metabolic model of Rothia mucilaginosa DSM20746 (BioModels MODEL2310240001): Folate biosynthesis
Organism: Rothia mucilaginosa ATCC 25296
6 reactions and 4 genes.

1. 4-amino-4-deoxychorismate synthase (ADCS), EC 2.6.1.85
   Chorismate + L-Glutamine → 4-amino-4-deoxychorismate + L-Glutamate  (cytosol)
   Genes: ROTMU0001_RS02430

2. 4-aminobenzoate synthase (ADCL), EC 4.1.3.38
   4-amino-4-deoxychorismate → 4-Aminobenzoate + H+ + Pyruvate  (cytosol)
   Genes: mltG [ROTMU0001_RS06200]

3. Dihydrofolate synthase (DHFS), EC 6.3.2.12, 6.3.2.17
   ATP + Dihydropteroate + L-Glutamate → ADP + 7,8-Dihydrofolate + H+ + Phosphate  (cytosol)
   Genes: ROTMU0001_RS07770

4. Dihydrofolate reductase (DHFR), EC 1.5.1.3
   7,8-Dihydrofolate + H+ + NADPH → NADP+ + 5,6,7,8-Tetrahydrofolate  (cytosol)
   Genes: ROTMU0001_RS04340

5. 5,6,7,8-Tetrahydrofolate:NADP+ oxidoreductase (THFOR2), EC 1.5.1.3
   Folate + 2 H+ + 2 NADPH → 2 NADP+ + 5,6,7,8-Tetrahydrofolate  (cytosol)
   Genes: ROTMU0001_RS04340

6. Alkaline phosphatase  Dihydroneopterin (AKP1), EC 3.1.3.1
   2-Amino-4-hydroxy-6-(erythro-1,2,3-trihydroxypropyl)dihydropteridine triphosphate + 3 H2O → Dihydroneopterin + 2 H+ + 3 Phosphate  (cytosol)